L-methionine salvage cycle II (plants)

Organism: Arabidopsis thaliana
Source: AraCyc 15.0

Reaction steps:
[S-adenosyl-L-methionine biosynthesis]
1. ATP + L-methionine + H2O => S-adenosyl-L-methionine + phosphate + diphosphate (EC 2.5.1.6; S-ADENMETSYN-RXN)
   enzyme: methionine adenosyltransferase, encoded by AT2G36880.1, AT4G01850.1, AT3G17390.1; evidence: computational
   enzyme: methionine adenosyltransferase, encoded by SAM-1 (AT1G02500.1); evidence: experimental, PMID 2535470, 16365035. Note: Enzyme activity assay with crude protein extracts from stems and leaves indicated higher enzyme activity in stems. The enzyme activity pattern of S-adenosylmethionine synthetase correlates well with the gene expression pattern of sam-1[PMID 2535470].  SAM1 is regulated by S-nitrosylation, a protein posttranslational modification. In vitro studies showed that covalent binding of nitric oxide (NO) to Cys114 inhibits MAT1 activity[PMID 16365035].
2. S-adenosyl-L-methionine => H+ + S-methyl-5'-thioadenosine + 1-aminocyclopropane-1-carboxylate (EC 4.4.1.14; 4.4.1.14-RXN)
   enzyme: 1-aminocyclopropane-1-carboxylate synthase, encoded by ACS2 (AT1G01480.1); evidence: experimental, PMID 1438312
   enzyme: 1-aminocyclopropane-1-carboxylate synthase, encoded by ACS11 (AT4G08040.1), ACS7 (AT4G26200.1), ACS9 (AT3G49700.1); evidence: computational, experimental, PMID 12968022
   enzyme: 1-aminocyclopropane-1-carboxylate synthase, encoded by ACS6 (AT4G11280.1), ACS8 (AT4G37770.1); evidence: experimental, PMID 12968022
   enzyme: 1-aminocyclopropane-1-carboxylate synthase, encoded by ACS5 (AT5G65800.1); evidence: computational, experimental, PMID 12968022, 9539813
   enzyme: 1-aminocyclopropane-1-carboxylate synthase, encoded by ACS4 (AT2G22810.1); evidence: experimental, PMID 7642574
   enzyme: 1-aminocyclopropane-1-carboxylate synthase, encoded by AT3G61510.1; evidence: computational
[S-methyl-5'-thioadenosine degradation I]
3. H2O + S-methyl-5'-thioadenosine => S-methyl-5-thio-D-ribose + adenine (EC 3.2.2.16; METHYLTHIOADENOSINE-NUCLEOSIDASE-RXN)
   enzyme: methylthioadenosine nucleosidase, encoded by AT4G38800.1, AT4G34840.1; evidence: author statement, PMID 17144895
   enzyme: methylthioadenosine nucleosidase, encoded by AT4G24340.1, AT4G28940.1; evidence: computational
4. S-methyl-5-thio-D-ribose + ATP => H+ + ADP + S-methyl-5-thio-α-D-ribose 1-phosphate (EC 2.7.1.100; 5-METHYLTHIORIBOSE-KINASE-RXN)
   enzyme: S-methyl-5-thioribose kinase, encoded by AT1G49820.1; evidence: computational, experimental, PMID 15557090
[S-methyl-5-thio-α-D-ribose 1-phosphate degradation]
5. S-methyl-5-thio-α-D-ribose 1-phosphate => 5-methylthioribulose 1-phosphate (EC 5.3.1.23; 5.3.1.23-RXN)
   enzyme: 5-methylthioribose-1-phosphate isomerase, encoded by AT2G05830.1; evidence: computational, experimental, PMID 21540433
   enzyme: 5-methylthioribose-1-phosphate isomerase, encoded by AT2G05830.1; evidence: computational
6. 5-methylthioribulose 1-phosphate => 5-(methylthio)-2,3-dioxopentyl 1-phosphate + H2O (EC 4.2.1.109; R145-RXN)
   enzyme: 5-methylthioribulose-1-phosphate dehydratase, encoded by AT5G53850; evidence: experimental, PMID 21540433
   enzyme: methylthioribulose-1-phosphate dehydratase, encoded by AT5G53850.5; evidence: computational
7. 5-(methylthio)-2,3-dioxopentyl 1-phosphate => H+ + 2-hydroxy-5-(methylthio)-3-oxopent-1-enyl 1-phosphate (EC 5.3.2.5; R82-RXN)
   enzyme: 2,3-diketo-5-methylthio-1-phosphopentane enolase, encoded by AT5G53850.5; evidence: computational
   enzyme: 2,3-diketo-5-methylthio-1-phosphopentane enolase, encoded by AT5G53850; evidence: experimental, PMID 21540433
8. 2-hydroxy-5-(methylthio)-3-oxopent-1-enyl 1-phosphate + H2O => 1,2-dihydroxy-5-(methylthio)pent-1-en-3-one + phosphate (EC 3.1.3.87; R83-RXN)
   enzyme: 2-hydroxy-3-keto-5-methylthiopentenyl-1- phosphate phosphatase, encoded by AT5G53850.5; evidence: computational
   enzyme: 2-hydroxy-3-keto-5-methylthio-phosphopentene phosphatase, encoded by AT5G53850; evidence: experimental, PMID 21540433
9. 1,2-dihydroxy-5-(methylthio)pent-1-en-3-one + oxygen => H+ + 4-(methylthio)-2-oxobutanoate + formate (EC 1.13.11.54; R147-RXN; spontaneous)
   enzyme: acireductone dioxygenase [iron(II)-requiring], encoded by AT4G14710.5, AT4G14716.1, AT5G43850.1; evidence: computational
   enzyme: 1,2-dihydroxy-5-(methylthio)pent-1-en-3-one:oxygen oxidoreductase (formate-forming), encoded by AT2G26400.2; evidence: computational
10. 4-(methylthio)-2-oxobutanoate + L-glutamine <=> L-methionine + 2-oxoglutaramate (EC 2.6.1; RXN-15650)
   enzyme: transaminase, encoded by AT1G77670.1; evidence: computational
11. 2-oxoglutaramate + H2O => 2-oxoglutarate + ammonium (EC 3.5.1.111; RXN-13072)
   no enzyme is linked to this step in the database

Genes (29): MAT3, SAM-2, MTO3, SAM1, ACS2, ACS11, ACS6, ACS8, ACS5, ACS4, ACS1, ACS7, ACS9, MTN1, AT4G34840, AT4G24340, AT4G28940, MTK, AT2G05830, AT5G53850, ATARD2, ARD3, ARD1, ARD4, AT1G77670, BCAT3, AT1G50110, BCAT7, BCAT4

Identifier: PWY-7270
Synonyms: 5'-methylthioadenosine cycle; superpathway of L-methionine recycling (plants); MTA cycle; Yang cycle
Pathway class: L-methionine Salvage
Sub-pathways: S-methyl-5-thio-α-D-ribose 1-phosphate degradation; S-methyl-5'-thioadenosine degradation I; S-adenosyl-L-methionine biosynthesis
Linked pathways: S-adenosyl-L-methionine -> spermidine biosynthesis I -> spermine biosynthesis; 1-aminocyclopropane-1-carboxylate -> ethylene biosynthesis I (plants)
Key reactions: 4.4.1.14-RXN
Evidence: experimental
References: PMID 19946895, 20345605

Summary:
The biosynthesis of several important metabolites involves the consumption of L-methionine through the utilization of S-adenosyl-L-methionine (SAM), in a reaction that releases S-methyl-5'-thioadenosine (MTA). These metabilites include polyamines (see spermine biosynthesis, spermidine biosynthesis I and aminopropylcadaverine biosynthesis), ethene (see ethylene biosynthesis I (plants)), and bacterial auto-inducers (see autoinducer AI-1 biosynthesis).

S-methyl-5'-thioadenosine is a strong inhibitor of polyamine biosynthesis and transmethylation reactions, and its concentration is tightly regulated through the methionine salvage cycle, where MTA is recycled through a series of reactions back to L-methionine.

The methionine salvage pathway, also called the Yang cycle, is present with some variations in all types of organisms [PMID 19946895] (Escherichia coli is a notorious exception). It has been partially characterized from a number of organisms, including bacteria [PMID 8227039, 7852397, 8694776, 9880484, 11371200], plants, yeast [PMID 3906034], protozoal parasites [PMID 8585735, 11443076] and rat [PMID 7007366, 7068632, 7852397]. The pathway was best studied in the Gram-negative bacterium Klebsiella pneumoniae.

While most of the pathway is conserved among all organisms, several variants exist that differ in the initial steps of the pathway, between S-methyl-5'-thioadenosine (MTA) and 5-methylthioribulose 1-phosphate (MTRP). These variants, describing bacteria and plants, higher eukaryotes, and protozoa, are described by several pathways under S-methyl-5'-thioadenosine Degradation. This metabolic differences in the early steps of the methionine salvage pathway are being exploited for developing new drugs targeted against pathogenic microorganisms [PMID 2854458, 2153115, 1929327].

Several variants of the methionine salvage cycle are available in MetaCyc. The pathway shown here operates in plants and includes a reaction leading to ethene biosynthesis.

About This Pathway

The pathway shown here depicts the formation of MTA by the production of ethene, although MTA is also formed during the biosynthesis of other compounds, such polyamines (as described in L-methionine salvage cycle I (bacteria and plants)) and phytosiderophores (as described in 2'-deoxymugineic acid phytosiderophore biosynthesis).

The pathway was discovered in plants by Baur and Yang while studying ethylene biosynthesis in apple fruit tissue. They noticed that although initial methionine quantities were only sufficient for the production of ethylene for a few hours, ethylene was being produced for months. Since no volatile sulfur was detected, they had concluded that the methionine pool had to be replenished during ethylene production.

Indeed, the pathway plays an important role in plants by preventing the depletion of methionine pools during times of ethylene production. When 1-aminocyclopropane-1-carboxylate is siphoned off to produce ethylene, the methylthio group of S-methyl-5'-thioadenosine (MTA) is recycled to methionine via this pathway. 

Unlike in higher eukaryotes, where the recycling of MTA to methionine starts with phosphorolytic cleavage by EC 2.4.2.28, S-methyl-5′-thioadenosine phosphorylase to yield S-methyl-5-thio-α-D-ribose 1-phosphate, in most bacteria and plants this conversion is achieved by the action of two enzymes - EC 3.2.2.16, methylthioadenosine nucleosidase and EC 2.7.1.100, S-methyl-5-thioribose kinase, via the intermediate S-methyl-5-thio-D-ribose [PMID 8694776, 10574451] (see S-methyl-5'-thioadenosine degradation I).

Once S-methyl-5-thio-α-D-ribose 1-phosphate is formed, it is recycled back to L-methionine in 6 steps, comprising an isomerase, a dehydratase, an enolase, a phosphatase, an oxygenase, and a transaminase. The last enzyme, a glutamine-dependent transaminase, produces the byproduct 2-oxoglutaramate, which is believed to be toxic. Thus an additional enzyme, an ω-amidase that converts the latter to 2-oxoglutarate, is also considered a part of the pathway [PMID 24837359].

A note about EC 1.13.11.54, acireductone dioxygenase [iron(II)-requiring]

The reaction catalyzed by EC 1.13.11.54, acireductone dioxygenase [iron(II)-requiring], can occur non-enzymatically in the presence of air. It is yet unknown whether the non-enzymatic reaction occurs in vivo [PMID 7852397]. If the enzyme that usually catalyzes this reaction binds a Ni2+ instead of Fe2+, it catalyzes a different reaction (EC 1.13.11.53, acireductone dioxygenase (Ni2+-requiring)), forming a shunt of the methionine salvage pathway (see 3-methylthiopropanoate biosynthesis) [PMID 7852397, 9880484, 11371200]. While the purpose of this shunt is yet unknown, it has been suggested that it may provide a mechanism for regulating L-methionine levels in vivo [PMID 11371200].
